# PdxW regulon

Organism: Shewanella woodyi ATCC 51908
Source: RegPrecise 3
Regulator type: Transcription factor
Size: 2 genes in 1 operons
Method: comparative genomics reconstruction; positions are relative to the first gene's start codon

Regulated operons:
- PF00583-pdxO2. Site: TCTGGTATA-(14)-TCTGGGTCT-(6)-TATACCAGA at -89 (score 12.7). Genes: PF00583 (Swoo_3372): GCN5-related N-acetyltransferase domain; pdxO2 (Swoo_3371): Pyridoxamine 5'-phosphate oxidase-related, FMN-binding.

Biological process: Pyridoxine/pyridoxal homeostasis
Effector: Pyridoxal-5-phosphate
Regulator family: GntR/MocR
Regulator locus tag: Swoo_3373
Regulog: PdxW - Shewanellaceae
